Subunit: POLE
Organism: Homo sapiens

Complexes listed under this subunit:
- POLE2 x2, POLE x2 [PDB, hu.MAP; PDB:5vbn]
- RC-1 complex (recombination complex 1): SMC2, LIG3, POLE2, POLE [Compleat; PMID 8392064]